Rab1b (MGI:MGI:1923558)
GO-CAM causal activity model. Organism: Mus musculus.

Other statements:
- Rab1b (located in endoplasmic reticulum-Golgi intermediate compartment) [direct assay: PMID 21187406]
- Rab1b (located in mitochondrion) [high throughput direct assay: PMID 18614015]